[methyl-Co(III) methoxylated-aromatic-compound-specific corrinoid protein]---tetrahydromethanopterin methyltransferase
KEGG ortholog K25917
Symbol: mtoA
EC: 2.1.1.384

## Functional classification
KEGG Orthology (KO) > Not Included in Pathway or Brite > Unclassified: metabolism > Enzymes with EC numbers
Enzymes > 2. Transferases > 2.1  Transferring one-carbon groups > 2.1.1  Methyltransferases > 2.1.1.384  [methyl-Co(III) methoxylated-aromatic-compound-specific corrinoid protein]---tetrahydromethanopterin methyltransferase

## Cross-references
COG: COG1962

## References
Welte CU et al. A novel methoxydotrophic metabolism discovered in the hyperthermophilic archaeon Archaeoglobus fulgidus. Environ Microbiol 23:4017-4033 (2021) PMID:33913565
